MNXR156404: Exchange reaction for 6-beta-carboxy-simvastatin-acid form in bile

Reaction: 6'-beta-carboxy-simvastatin-acid form (MNXM744461) [side 1] = 6'-beta-carboxy-simvastatin-acid form (MNXM744461) [side 2]
Mass and charge balanced. Transport between compartments.

The same reaction in each source database:
- BiGG EX_6csmvacid_e (Exchange reaction for 6-beta-carboxy-simvastatin-acid form in bile): 6'-beta-carboxy-simvastatin-acid form [model boundary] = 6'-beta-carboxy-simvastatin-acid form [extracellular]
